Chenodeoxycholic Acid (part 1 of 11)
Homo sapiens, Comparative Toxicogenomics Database, MeSH D002635

Chenodeoxycholic Acid results in decreased expression of mRNA:
- ACAD11, ACADSB, ACAT1, AHR, AKR1C1, AKR1C4, AKR7A3, ANGPTL3, APOA4, APOC4, APOH, APOM, BAAT, CYP1A1, CYP1A2, CYP2C8, CYP2E1, CYP3A4, EPHX1, FABP7, HMGCS2, MIR190A, MIR190B, MIR2114, MIR2355, MIR2467, MIR30A, MIR34A, MIR451A, MIR451B, MIR452, MIR486-1, MIR486-2, MIR5590, MIR6503, MIR98, NR1I3, PEX3, SLC22A1, SLC22A7, SLCO1B1, SULT1B1, SULT1E1, UGT1A6, UGT1A7, UGT1A9, UGT2A3 (PMID 27174168)
- CYP8B1, SLC10A1 (PMID 25055961)
- PON1, SREBF1 (PMID 16269825)
- ABCC4 (PMID 22291955)
- CORO1A (PMID 16040207)
- CYP7A1 (PMID 19072826)
- SULT2A1 (PMID 16946559)
- UGT2B7 (PMID 15821044)

Chenodeoxycholic Acid results in increased expression of mRNA:
- ABCG8, MIR1260A, MIR1260B, MIR149, MIR15B, MIR204, MIR328, MIR3651, MIR4485, MIR505, MIR552, MIR885, MIR92A2, PPARG, SNORD138, SULT1C2, UGT1A1, UGT1A8, UGT2B10 (PMID 27174168)
- ABCC2, ABCG5, GPBAR1, SLCO1B3 (PMID 25055961)
- ICAM1, SELE, VCAM1 (PMID 16582018)
- NR0B2, VIPR1 (PMID 16037943)
- SLC51A, SLC51B (PMID 16423920)
- ABCB11 (PMID 12519787)
- ABCB4 (PMID 14527955)
- ABCC3 (PMID 20888898)
- CCL5 (PMID 12126966)
- CDX2 (PMID 20818264)
- FABP6 (PMID 15821044)
- FGF19 (PMID 16269825)
- HHEX (PMID 19072826)
- NR1H4 (PMID 22178739)
- PTGS2 (PMID 18648741)
- SCARB1 (PMID 22540009)
- UGT1A3 (PMID 20189675)
- UGT2B4 (PMID 17058234)
- VDR (PMID 20006981)

Chenodeoxycholic Acid results in increased expression of protein:
- GCLC, GCLM, TXN (PMID 17724089)
- ICAM1, VCAM1 (PMID 16582018)
- SLC51A, SLC51B (PMID 16423920)
- ABCB11 (PMID 32294204)
- CCL5 (PMID 12126966)
- NR1H4 (PMID 14684751)
- VIPR1 (PMID 16037943)

Chenodeoxycholic Acid affects the expression of mRNA:
- HMGCS1, NR1D1, NR1D2, RORA (PMID 31437187)

Chenodeoxycholic Acid results in increased activity of protein:
- CASP3 (PMID 16573382)
- CASP9 (PMID 14976352)
- NR1H4 (PMID 14684751)

Chenodeoxycholic Acid binds to protein:
- AKR1C2 (PMID 8486699)
- NR1H4 (PMID 12519787)

Chenodeoxycholic Acid results in decreased activity of protein:
- AKR1C2 (PMID 8573067)
- HSD11B1 (PMID 10664531)

Chenodeoxycholic Acid results in decreased expression of protein:
- APOA1 (PMID 19445040)
- SULT2A1 (PMID 16946559)

Chenodeoxycholic Acid metabolite results in increased activity of protein:
- NR1H4, NR1I2 (PMID 27871908)

Chenodeoxycholic Acid affects the localization of protein:
- CDKN1B (PMID 20818264)

Chenodeoxycholic Acid affects the activity of protein:
- NR1H4 (PMID 17058234)

Chenodeoxycholic Acid results in increased cleavage of protein:
- PARP1 (PMID 14976352)

Interactions in context:
- [Glycochenodeoxycholic Acid co-treated with Deoxycholic Acid co-treated with Chenodeoxycholic Acid co-treated with Glycodeoxycholic Acid co-treated with Glycocholic Acid co-treated with Atazanavir Sulfate] results in decreased expression of ABCB1 mRNA (PMID 33819548)
- [Glycochenodeoxycholic Acid co-treated with Deoxycholic Acid co-treated with Chenodeoxycholic Acid co-treated with Glycodeoxycholic Acid co-treated with Glycocholic Acid co-treated with Tartrazine] results in decreased expression of ABCB1 mRNA (PMID 33819548)
- [6-hydroxy-5-((p- sulfophenyl)azo)-2-naphthalenesulfonic acid disodium salt co-treated with Glycochenodeoxycholic Acid co-treated with Deoxycholic Acid co-treated with Chenodeoxycholic Acid co-treated with Glycodeoxycholic Acid co-treated with Glycocholic Acid] results in increased expression of ABCB11 mRNA (PMID 34589561)
- 7-hydroxytheonellasterol inhibits the reaction [Chenodeoxycholic Acid results in increased expression of ABCB11 mRNA] (PMID 22291955)
- [Chenodeoxycholic Acid binds to and results in increased activity of NR1H4 protein] which results in increased expression of ABCB11 mRNA (PMID 17963371)
- Copper Sulfate inhibits the reaction [Chenodeoxycholic Acid results in increased expression of ABCB11 mRNA] (PMID 26241054)
- epigallocatechin gallate inhibits the reaction [Chenodeoxycholic Acid results in increased expression of ABCB11 mRNA] (PMID 22178739)
- [Glycochenodeoxycholic Acid co-treated with Deoxycholic Acid co-treated with Chenodeoxycholic Acid co-treated with Glycodeoxycholic Acid co-treated with Glycocholic Acid co-treated with 6-hydroxy-5-((p- sulfophenyl)azo)-2-naphthalenesulfonic acid disodium salt] results in increased expression of ABCB11 mRNA (PMID 33819548)
- [Glycochenodeoxycholic Acid co-treated with Deoxycholic Acid co-treated with Chenodeoxycholic Acid co-treated with Glycodeoxycholic Acid co-treated with Glycocholic Acid co-treated with Acetaminophen] results in decreased expression of ABCB11 mRNA (PMID 33819548)
- [Glycochenodeoxycholic Acid co-treated with Deoxycholic Acid co-treated with Chenodeoxycholic Acid co-treated with Glycodeoxycholic Acid co-treated with Glycocholic Acid co-treated with Triclosan] results in increased expression of ABCB11 mRNA (PMID 33819548)
- [Glycochenodeoxycholic Acid co-treated with Deoxycholic Acid co-treated with Chenodeoxycholic Acid co-treated with Glycodeoxycholic Acid co-treated with Glycocholic Acid] results in increased expression of ABCB11 mRNA (PMID 32152650, 33819548, 34589561)
- LG 100268 inhibits the reaction [Chenodeoxycholic Acid results in increased expression of ABCB11 mRNA] (PMID 12519787)
- [pregna-4,17-diene-3,16-dione co-treated with Chenodeoxycholic Acid] results in increased expression of ABCB11 mRNA (PMID 12525500)
- Zinc Sulfate inhibits the reaction [Copper Sulfate inhibits the reaction [Chenodeoxycholic Acid results in increased expression of ABCB11 mRNA]] (PMID 26241054)
- [Bezafibrate co-treated with Chenodeoxycholic Acid] results in increased expression of ABCB4 mRNA (PMID 15588777)
- [[Chenodeoxycholic Acid binds to and results in increased activity of NR1H4 protein] which binds to ABCB4 promoter] which results in increased expression of ABCB4 mRNA (PMID 14527955, 14527955)
- [Glycochenodeoxycholic Acid co-treated with Deoxycholic Acid co-treated with Chenodeoxycholic Acid co-treated with Glycodeoxycholic Acid co-treated with Glycocholic Acid co-treated with Acetaminophen] results in decreased expression of ABCB4 mRNA (PMID 33819548)
- [Glycochenodeoxycholic Acid co-treated with Deoxycholic Acid co-treated with Chenodeoxycholic Acid co-treated with Glycodeoxycholic Acid co-treated with Glycocholic Acid co-treated with Atazanavir Sulfate] results in decreased expression of ABCB4 mRNA (PMID 33819548)
- [Glycochenodeoxycholic Acid co-treated with Deoxycholic Acid co-treated with Chenodeoxycholic Acid co-treated with Glycodeoxycholic Acid co-treated with Glycocholic Acid co-treated with Cyclosporine] results in decreased expression of ABCB4 mRNA (PMID 33819548)
- [Glycochenodeoxycholic Acid co-treated with Deoxycholic Acid co-treated with Chenodeoxycholic Acid co-treated with Glycodeoxycholic Acid co-treated with Glycocholic Acid co-treated with nefazodone] results in increased expression of ABCB4 mRNA (PMID 33819548)
- [Glycochenodeoxycholic Acid co-treated with Deoxycholic Acid co-treated with Chenodeoxycholic Acid co-treated with Glycodeoxycholic Acid co-treated with Glycocholic Acid co-treated with Tartrazine] results in decreased expression of ABCB4 mRNA (PMID 33819548)
- [Glycochenodeoxycholic Acid co-treated with Deoxycholic Acid co-treated with Chenodeoxycholic Acid co-treated with Glycodeoxycholic Acid co-treated with Glycocholic Acid] results in increased expression of ABCB4 mRNA (PMID 33819548, 34589561)
- Chenodeoxycholic Acid inhibits the reaction [ABCC1 protein results in increased export of 2',7'-bis-(carboxypropyl)-5(6)-carboxyfluorescein] (PMID 16101123)
- [Glycochenodeoxycholic Acid co-treated with Deoxycholic Acid co-treated with Chenodeoxycholic Acid co-treated with Glycodeoxycholic Acid co-treated with Glycocholic Acid co-treated with Acetaminophen] results in increased expression of ABCC1 mRNA (PMID 33819548)
- [Glycochenodeoxycholic Acid co-treated with Deoxycholic Acid co-treated with Chenodeoxycholic Acid co-treated with Glycodeoxycholic Acid co-treated with Glycocholic Acid co-treated with Tartrazine] results in increased expression of ABCC1 mRNA (PMID 33819548)
- [Triclosan co-treated with Glycochenodeoxycholic Acid co-treated with Deoxycholic Acid co-treated with Chenodeoxycholic Acid co-treated with Glycodeoxycholic Acid co-treated with Glycocholic Acid] results in increased expression of ABCC11 mRNA (PMID 34589561)
- [Glycochenodeoxycholic Acid co-treated with Deoxycholic Acid co-treated with Chenodeoxycholic Acid co-treated with Glycodeoxycholic Acid co-treated with Glycocholic Acid co-treated with 6-hydroxy-5-((p- sulfophenyl)azo)-2-naphthalenesulfonic acid disodium salt] results in increased expression of ABCC2 mRNA (PMID 33819548)
- [Glycochenodeoxycholic Acid co-treated with Deoxycholic Acid co-treated with Chenodeoxycholic Acid co-treated with Glycodeoxycholic Acid co-treated with Glycocholic Acid co-treated with Acetaminophen] results in decreased expression of ABCC2 mRNA (PMID 33819548)
- [Glycochenodeoxycholic Acid co-treated with Deoxycholic Acid co-treated with Chenodeoxycholic Acid co-treated with Glycodeoxycholic Acid co-treated with Glycocholic Acid co-treated with Tartrazine] results in decreased expression of ABCC2 mRNA (PMID 33819548)
- [Cyclosporine co-treated with Glycochenodeoxycholic Acid co-treated with Deoxycholic Acid co-treated with Chenodeoxycholic Acid co-treated with Glycodeoxycholic Acid co-treated with Glycocholic Acid] results in decreased expression of ABCC3 mRNA (PMID 32152650)
- [Glycochenodeoxycholic Acid co-treated with Deoxycholic Acid co-treated with Chenodeoxycholic Acid co-treated with Glycodeoxycholic Acid co-treated with Glycocholic Acid co-treated with 6-hydroxy-5-((p- sulfophenyl)azo)-2-naphthalenesulfonic acid disodium salt] results in decreased expression of ABCC3 mRNA (PMID 33819548)
- [Glycochenodeoxycholic Acid co-treated with Deoxycholic Acid co-treated with Chenodeoxycholic Acid co-treated with Glycodeoxycholic Acid co-treated with Glycocholic Acid co-treated with Acetaminophen] results in decreased expression of ABCC3 mRNA (PMID 33819548)
- [Glycochenodeoxycholic Acid co-treated with Deoxycholic Acid co-treated with Chenodeoxycholic Acid co-treated with Glycodeoxycholic Acid co-treated with Glycocholic Acid co-treated with Tartrazine] results in decreased expression of ABCC3 mRNA (PMID 33819548)
- [nefazodone co-treated with Glycochenodeoxycholic Acid co-treated with Deoxycholic Acid co-treated with Chenodeoxycholic Acid co-treated with Glycodeoxycholic Acid co-treated with Glycocholic Acid] results in decreased expression of ABCC3 mRNA (PMID 32152650)
- 7-hydroxytheonellasterol inhibits the reaction [Chenodeoxycholic Acid promotes the reaction [NR1H4 protein binds to ABCC4 promoter]] (PMID 22291955)
- 7-hydroxytheonellasterol inhibits the reaction [[Chenodeoxycholic Acid promotes the reaction [NR1H4 protein binds to ABCC4 promoter]] which results in decreased expression of ABCC4 mRNA] (PMID 22291955, 22291955)
- 7-hydroxytheonellasterol inhibits the reaction [Chenodeoxycholic Acid results in decreased expression of ABCC4 mRNA] (PMID 22291955)
- Chenodeoxycholic Acid promotes the reaction [NR1H4 protein binds to ABCC4 promoter] (PMID 22291955)
- [Chenodeoxycholic Acid promotes the reaction [NR1H4 protein binds to ABCC4 promoter]] which results in decreased expression of ABCC4 mRNA (PMID 22291955, 22291955)
- [Glycochenodeoxycholic Acid co-treated with Deoxycholic Acid co-treated with Chenodeoxycholic Acid co-treated with Glycodeoxycholic Acid co-treated with Glycocholic Acid co-treated with Acetaminophen] results in increased expression of ABCC4 mRNA (PMID 33819548)
- [Glycochenodeoxycholic Acid co-treated with Deoxycholic Acid co-treated with Chenodeoxycholic Acid co-treated with Glycodeoxycholic Acid co-treated with Glycocholic Acid co-treated with Tartrazine] results in increased expression of ABCC4 mRNA (PMID 33819548)
- [Glycochenodeoxycholic Acid co-treated with Deoxycholic Acid co-treated with Chenodeoxycholic Acid co-treated with Glycodeoxycholic Acid co-treated with Glycocholic Acid co-treated with Triclosan] results in increased expression of ABCC4 mRNA (PMID 33819548)
- [nefazodone co-treated with Glycochenodeoxycholic Acid co-treated with Deoxycholic Acid co-treated with Chenodeoxycholic Acid co-treated with Glycodeoxycholic Acid co-treated with Glycocholic Acid] results in increased expression of ABCC4 mRNA (PMID 32152650)
- [6-hydroxy-5-((p- sulfophenyl)azo)-2-naphthalenesulfonic acid disodium salt co-treated with Glycochenodeoxycholic Acid co-treated with Deoxycholic Acid co-treated with Chenodeoxycholic Acid co-treated with Glycodeoxycholic Acid co-treated with Glycocholic Acid] results in increased expression of ABCG1 mRNA (PMID 34589561)
- [Glycochenodeoxycholic Acid co-treated with Deoxycholic Acid co-treated with Chenodeoxycholic Acid co-treated with Glycodeoxycholic Acid co-treated with Glycocholic Acid co-treated with 6-hydroxy-5-((p- sulfophenyl)azo)-2-naphthalenesulfonic acid disodium salt] results in increased expression of ABCG2 mRNA (PMID 33819548)
- [Glycochenodeoxycholic Acid co-treated with Deoxycholic Acid co-treated with Chenodeoxycholic Acid co-treated with Glycodeoxycholic Acid co-treated with Glycocholic Acid co-treated with Atazanavir Sulfate] results in increased expression of ABCG2 mRNA (PMID 33819548)
- [Glycochenodeoxycholic Acid co-treated with Deoxycholic Acid co-treated with Chenodeoxycholic Acid co-treated with Glycodeoxycholic Acid co-treated with Glycocholic Acid co-treated with Cyclosporine] results in increased expression of ABCG2 mRNA (PMID 33819548)
- [Glycochenodeoxycholic Acid co-treated with Deoxycholic Acid co-treated with Chenodeoxycholic Acid co-treated with Glycodeoxycholic Acid co-treated with Glycocholic Acid co-treated with nefazodone] results in increased expression of ABCG2 mRNA (PMID 33819548)
- [Glycochenodeoxycholic Acid co-treated with Deoxycholic Acid co-treated with Chenodeoxycholic Acid co-treated with Glycodeoxycholic Acid co-treated with Glycocholic Acid co-treated with Tartrazine] results in decreased expression of ABCG2 mRNA (PMID 33819548)
- [Glycochenodeoxycholic Acid co-treated with Deoxycholic Acid co-treated with Chenodeoxycholic Acid co-treated with Glycodeoxycholic Acid co-treated with Glycocholic Acid co-treated with Acetaminophen] results in decreased expression of ABCG5 mRNA (PMID 33819548)
- [Glycochenodeoxycholic Acid co-treated with Deoxycholic Acid co-treated with Chenodeoxycholic Acid co-treated with Glycodeoxycholic Acid co-treated with Glycocholic Acid co-treated with Atazanavir Sulfate] results in decreased expression of ABCG5 mRNA (PMID 33819548)
- [Glycochenodeoxycholic Acid co-treated with Deoxycholic Acid co-treated with Chenodeoxycholic Acid co-treated with Glycodeoxycholic Acid co-treated with Glycocholic Acid co-treated with Cyclosporine] results in decreased expression of ABCG5 mRNA (PMID 33819548)
- [Glycochenodeoxycholic Acid co-treated with Deoxycholic Acid co-treated with Chenodeoxycholic Acid co-treated with Glycodeoxycholic Acid co-treated with Glycocholic Acid co-treated with nefazodone] results in decreased expression of ABCG5 mRNA (PMID 33819548)
- [Glycochenodeoxycholic Acid co-treated with Deoxycholic Acid co-treated with Chenodeoxycholic Acid co-treated with Glycodeoxycholic Acid co-treated with Glycocholic Acid co-treated with Tartrazine] results in decreased expression of ABCG5 mRNA (PMID 33819548)
- [Glycochenodeoxycholic Acid co-treated with Deoxycholic Acid co-treated with Chenodeoxycholic Acid co-treated with Glycodeoxycholic Acid co-treated with Glycocholic Acid co-treated with 6-hydroxy-5-((p- sulfophenyl)azo)-2-naphthalenesulfonic acid disodium salt] results in decreased expression of ABCG8 mRNA (PMID 33819548)
- [Glycochenodeoxycholic Acid co-treated with Deoxycholic Acid co-treated with Chenodeoxycholic Acid co-treated with Glycodeoxycholic Acid co-treated with Glycocholic Acid co-treated with Acetaminophen] results in decreased expression of ABCG8 mRNA (PMID 33819548)
- [Glycochenodeoxycholic Acid co-treated with Deoxycholic Acid co-treated with Chenodeoxycholic Acid co-treated with Glycodeoxycholic Acid co-treated with Glycocholic Acid co-treated with Atazanavir Sulfate] results in decreased expression of ABCG8 mRNA (PMID 33819548)
- [Glycochenodeoxycholic Acid co-treated with Deoxycholic Acid co-treated with Chenodeoxycholic Acid co-treated with Glycodeoxycholic Acid co-treated with Glycocholic Acid co-treated with Cyclosporine] results in decreased expression of ABCG8 mRNA (PMID 33819548)
- [Glycochenodeoxycholic Acid co-treated with Deoxycholic Acid co-treated with Chenodeoxycholic Acid co-treated with Glycodeoxycholic Acid co-treated with Glycocholic Acid co-treated with nefazodone] results in decreased expression of ABCG8 mRNA (PMID 33819548)
- [Glycochenodeoxycholic Acid co-treated with Deoxycholic Acid co-treated with Chenodeoxycholic Acid co-treated with Glycodeoxycholic Acid co-treated with Glycocholic Acid co-treated with Tartrazine] results in decreased expression of ABCG8 mRNA (PMID 33819548)
- [Triclosan co-treated with Glycochenodeoxycholic Acid co-treated with Deoxycholic Acid co-treated with Chenodeoxycholic Acid co-treated with Glycodeoxycholic Acid co-treated with Glycocholic Acid] results in decreased expression of ACOT12 mRNA (PMID 34589561)
- [Glycochenodeoxycholic Acid co-treated with Deoxycholic Acid co-treated with Chenodeoxycholic Acid co-treated with Glycodeoxycholic Acid co-treated with Glycocholic Acid co-treated with Acetaminophen] results in decreased expression of ACSL1 mRNA (PMID 33819548)
- [Glycochenodeoxycholic Acid co-treated with Deoxycholic Acid co-treated with Chenodeoxycholic Acid co-treated with Glycodeoxycholic Acid co-treated with Glycocholic Acid co-treated with Atazanavir Sulfate] results in decreased expression of ACSL1 mRNA (PMID 33819548)
- [Glycochenodeoxycholic Acid co-treated with Deoxycholic Acid co-treated with Chenodeoxycholic Acid co-treated with Glycodeoxycholic Acid co-treated with Glycocholic Acid co-treated with Cyclosporine] results in decreased expression of ACSL1 mRNA (PMID 33819548)
- [Glycochenodeoxycholic Acid co-treated with Deoxycholic Acid co-treated with Chenodeoxycholic Acid co-treated with Glycodeoxycholic Acid co-treated with Glycocholic Acid co-treated with nefazodone] results in decreased expression of ACSL1 mRNA (PMID 33819548)
- [Acetaminophen co-treated with Glycochenodeoxycholic Acid co-treated with Deoxycholic Acid co-treated with Chenodeoxycholic Acid co-treated with Glycodeoxycholic Acid co-treated with Glycocholic Acid] results in decreased expression of ACSM2A mRNA (PMID 34589561)
- [Tartrazine co-treated with Glycochenodeoxycholic Acid co-treated with Deoxycholic Acid co-treated with Chenodeoxycholic Acid co-treated with Glycodeoxycholic Acid co-treated with Glycocholic Acid] results in decreased expression of ACSM2A mRNA (PMID 34589561)
- [Triclosan co-treated with Glycochenodeoxycholic Acid co-treated with Deoxycholic Acid co-treated with Chenodeoxycholic Acid co-treated with Glycodeoxycholic Acid co-treated with Glycocholic Acid] results in decreased expression of ACSM3 mRNA (PMID 34589561)
- [Glycochenodeoxycholic Acid co-treated with Deoxycholic Acid co-treated with Chenodeoxycholic Acid co-treated with Glycodeoxycholic Acid co-treated with Glycocholic Acid co-treated with 6-hydroxy-5-((p- sulfophenyl)azo)-2-naphthalenesulfonic acid disodium salt] results in increased expression of ADGRG1 mRNA (PMID 33819548)
- [Glycochenodeoxycholic Acid co-treated with Deoxycholic Acid co-treated with Chenodeoxycholic Acid co-treated with Glycodeoxycholic Acid co-treated with Glycocholic Acid co-treated with Atazanavir Sulfate] results in increased expression of ADGRG1 mRNA (PMID 33819548)
- [Glycochenodeoxycholic Acid co-treated with Deoxycholic Acid co-treated with Chenodeoxycholic Acid co-treated with Glycodeoxycholic Acid co-treated with Glycocholic Acid co-treated with Cyclosporine] results in increased expression of ADGRG1 mRNA (PMID 33819548)
- [Glycochenodeoxycholic Acid co-treated with Deoxycholic Acid co-treated with Chenodeoxycholic Acid co-treated with Glycodeoxycholic Acid co-treated with Glycocholic Acid co-treated with nefazodone] results in increased expression of ADGRG1 mRNA (PMID 33819548)
- [Glycochenodeoxycholic Acid co-treated with Deoxycholic Acid co-treated with Chenodeoxycholic Acid co-treated with Glycodeoxycholic Acid co-treated with Glycocholic Acid co-treated with Tartrazine] results in increased expression of ADGRG1 mRNA (PMID 33819548)
- [Glycochenodeoxycholic Acid co-treated with Deoxycholic Acid co-treated with Chenodeoxycholic Acid co-treated with Glycodeoxycholic Acid co-treated with Glycocholic Acid] results in increased expression of ADGRG1 mRNA (PMID 33819548)
- [Acetaminophen co-treated with Glycochenodeoxycholic Acid co-treated with Deoxycholic Acid co-treated with Chenodeoxycholic Acid co-treated with Glycodeoxycholic Acid co-treated with Glycocholic Acid] results in decreased expression of ADH1A mRNA (PMID 34589561)
- [Tartrazine co-treated with Glycochenodeoxycholic Acid co-treated with Deoxycholic Acid co-treated with Chenodeoxycholic Acid co-treated with Glycodeoxycholic Acid co-treated with Glycocholic Acid] results in decreased expression of ADH1A mRNA (PMID 34589561)
- [Acetaminophen co-treated with Glycochenodeoxycholic Acid co-treated with Deoxycholic Acid co-treated with Chenodeoxycholic Acid co-treated with Glycodeoxycholic Acid co-treated with Glycocholic Acid] results in decreased expression of ADH1B mRNA (PMID 34589561)
- [Triclosan co-treated with Glycochenodeoxycholic Acid co-treated with Deoxycholic Acid co-treated with Chenodeoxycholic Acid co-treated with Glycodeoxycholic Acid co-treated with Glycocholic Acid] results in decreased expression of ADH1B mRNA (PMID 34589561)
- [Glycochenodeoxycholic Acid co-treated with Deoxycholic Acid co-treated with Chenodeoxycholic Acid co-treated with Glycodeoxycholic Acid co-treated with Glycocholic Acid co-treated with 6-hydroxy-5-((p- sulfophenyl)azo)-2-naphthalenesulfonic acid disodium salt] results in decreased expression of ADH1C mRNA (PMID 33819548)
- [Glycochenodeoxycholic Acid co-treated with Deoxycholic Acid co-treated with Chenodeoxycholic Acid co-treated with Glycodeoxycholic Acid co-treated with Glycocholic Acid co-treated with Acetaminophen] results in decreased expression of ADH1C mRNA (PMID 33819548)
- [Glycochenodeoxycholic Acid co-treated with Deoxycholic Acid co-treated with Chenodeoxycholic Acid co-treated with Glycodeoxycholic Acid co-treated with Glycocholic Acid co-treated with Atazanavir Sulfate] results in decreased expression of ADH1C mRNA (PMID 33819548)
- [Glycochenodeoxycholic Acid co-treated with Deoxycholic Acid co-treated with Chenodeoxycholic Acid co-treated with Glycodeoxycholic Acid co-treated with Glycocholic Acid co-treated with Cyclosporine] results in decreased expression of ADH1C mRNA (PMID 33819548)
- [Glycochenodeoxycholic Acid co-treated with Deoxycholic Acid co-treated with Chenodeoxycholic Acid co-treated with Glycodeoxycholic Acid co-treated with Glycocholic Acid co-treated with nefazodone] results in decreased expression of ADH1C mRNA (PMID 33819548)
- [Glycochenodeoxycholic Acid co-treated with Deoxycholic Acid co-treated with Chenodeoxycholic Acid co-treated with Glycodeoxycholic Acid co-treated with Glycocholic Acid co-treated with Tartrazine] results in decreased expression of ADH1C mRNA (PMID 33819548)
- [Glycochenodeoxycholic Acid co-treated with Deoxycholic Acid co-treated with Chenodeoxycholic Acid co-treated with Glycodeoxycholic Acid co-treated with Glycocholic Acid] results in decreased expression of ADH1C mRNA (PMID 33819548, 34589561)
- [Triclosan co-treated with Glycochenodeoxycholic Acid co-treated with Deoxycholic Acid co-treated with Chenodeoxycholic Acid co-treated with Glycodeoxycholic Acid co-treated with Glycocholic Acid] results in decreased expression of ADH1C mRNA (PMID 34589561)
- [6-hydroxy-5-((p- sulfophenyl)azo)-2-naphthalenesulfonic acid disodium salt co-treated with Glycochenodeoxycholic Acid co-treated with Deoxycholic Acid co-treated with Chenodeoxycholic Acid co-treated with Glycodeoxycholic Acid co-treated with Glycocholic Acid] results in decreased expression of ADH4 mRNA (PMID 34589561)
- [Acetaminophen co-treated with Glycochenodeoxycholic Acid co-treated with Deoxycholic Acid co-treated with Chenodeoxycholic Acid co-treated with Glycodeoxycholic Acid co-treated with Glycocholic Acid] results in decreased expression of ADH4 mRNA (PMID 34589561)
- [Glycochenodeoxycholic Acid co-treated with Deoxycholic Acid co-treated with Chenodeoxycholic Acid co-treated with Glycodeoxycholic Acid co-treated with Glycocholic Acid co-treated with 6-hydroxy-5-((p- sulfophenyl)azo)-2-naphthalenesulfonic acid disodium salt] results in decreased expression of ADH4 mRNA (PMID 33819548)
- [Glycochenodeoxycholic Acid co-treated with Deoxycholic Acid co-treated with Chenodeoxycholic Acid co-treated with Glycodeoxycholic Acid co-treated with Glycocholic Acid co-treated with Acetaminophen] results in decreased expression of ADH4 mRNA (PMID 33819548)
- [Glycochenodeoxycholic Acid co-treated with Deoxycholic Acid co-treated with Chenodeoxycholic Acid co-treated with Glycodeoxycholic Acid co-treated with Glycocholic Acid co-treated with Atazanavir Sulfate] results in decreased expression of ADH4 mRNA (PMID 33819548)
- [Glycochenodeoxycholic Acid co-treated with Deoxycholic Acid co-treated with Chenodeoxycholic Acid co-treated with Glycodeoxycholic Acid co-treated with Glycocholic Acid co-treated with Cyclosporine] results in decreased expression of ADH4 mRNA (PMID 33819548)
- [Glycochenodeoxycholic Acid co-treated with Deoxycholic Acid co-treated with Chenodeoxycholic Acid co-treated with Glycodeoxycholic Acid co-treated with Glycocholic Acid co-treated with nefazodone] results in decreased expression of ADH4 mRNA (PMID 33819548)
- [Glycochenodeoxycholic Acid co-treated with Deoxycholic Acid co-treated with Chenodeoxycholic Acid co-treated with Glycodeoxycholic Acid co-treated with Glycocholic Acid co-treated with Tartrazine] results in decreased expression of ADH4 mRNA (PMID 33819548)
- [Glycochenodeoxycholic Acid co-treated with Deoxycholic Acid co-treated with Chenodeoxycholic Acid co-treated with Glycodeoxycholic Acid co-treated with Glycocholic Acid] results in decreased expression of ADH4 mRNA (PMID 33819548, 34589561)
- [Tartrazine co-treated with Glycochenodeoxycholic Acid co-treated with Deoxycholic Acid co-treated with Chenodeoxycholic Acid co-treated with Glycodeoxycholic Acid co-treated with Glycocholic Acid] results in decreased expression of ADH4 mRNA (PMID 34589561)
- [Triclosan co-treated with Glycochenodeoxycholic Acid co-treated with Deoxycholic Acid co-treated with Chenodeoxycholic Acid co-treated with Glycodeoxycholic Acid co-treated with Glycocholic Acid] results in decreased expression of ADH4 mRNA (PMID 34589561)
- [Glycochenodeoxycholic Acid co-treated with Deoxycholic Acid co-treated with Chenodeoxycholic Acid co-treated with Glycodeoxycholic Acid co-treated with Glycocholic Acid co-treated with 6-hydroxy-5-((p- sulfophenyl)azo)-2-naphthalenesulfonic acid disodium salt] results in decreased expression of ADH6 mRNA (PMID 33819548)
- [Glycochenodeoxycholic Acid co-treated with Deoxycholic Acid co-treated with Chenodeoxycholic Acid co-treated with Glycodeoxycholic Acid co-treated with Glycocholic Acid co-treated with Acetaminophen] results in decreased expression of ADH6 mRNA (PMID 33819548)
- [Glycochenodeoxycholic Acid co-treated with Deoxycholic Acid co-treated with Chenodeoxycholic Acid co-treated with Glycodeoxycholic Acid co-treated with Glycocholic Acid co-treated with Atazanavir Sulfate] results in decreased expression of ADH6 mRNA (PMID 33819548)
- [Glycochenodeoxycholic Acid co-treated with Deoxycholic Acid co-treated with Chenodeoxycholic Acid co-treated with Glycodeoxycholic Acid co-treated with Glycocholic Acid co-treated with Cyclosporine] results in decreased expression of ADH6 mRNA (PMID 33819548)
- [Glycochenodeoxycholic Acid co-treated with Deoxycholic Acid co-treated with Chenodeoxycholic Acid co-treated with Glycodeoxycholic Acid co-treated with Glycocholic Acid co-treated with nefazodone] results in decreased expression of ADH6 mRNA (PMID 33819548)
- [Glycochenodeoxycholic Acid co-treated with Deoxycholic Acid co-treated with Chenodeoxycholic Acid co-treated with Glycodeoxycholic Acid co-treated with Glycocholic Acid co-treated with Tartrazine] results in decreased expression of ADH6 mRNA (PMID 33819548)
- [Glycochenodeoxycholic Acid co-treated with Deoxycholic Acid co-treated with Chenodeoxycholic Acid co-treated with Glycodeoxycholic Acid co-treated with Glycocholic Acid] results in decreased expression of ADH6 mRNA (PMID 33819548)
- [6-hydroxy-5-((p- sulfophenyl)azo)-2-naphthalenesulfonic acid disodium salt co-treated with Glycochenodeoxycholic Acid co-treated with Deoxycholic Acid co-treated with Chenodeoxycholic Acid co-treated with Glycodeoxycholic Acid co-treated with Glycocholic Acid] results in decreased expression of AFM mRNA (PMID 34589561)
- [Acetaminophen co-treated with Glycochenodeoxycholic Acid co-treated with Deoxycholic Acid co-treated with Chenodeoxycholic Acid co-treated with Glycodeoxycholic Acid co-treated with Glycocholic Acid] results in decreased expression of AFM mRNA (PMID 34589561)
